Relations of Homo sapiens MIR718 in Comparative Toxicogenomics Database, through Pathway Commons

MIR718 is affected by toluene [PMID 28245982].